Bioinformatic Design of Dendritic Cell-Specific Synthetic Promoters
Bioinformatic Design of Dendritic Cell-Specific Synthetic Promoters. Abayomi O. Johnson, et al. ACS Synth Biol. 2022 Apr 15;11(4):1613-1626. PMC9016764, F1

Schematic describing a 7-step informatics workflow to identify TFREs (TF binding sites) for in silico design of DC-specific promoters: (1) identification of highly expressed DC-specific genes, upregulated genes during DC maturation, and highly expressed TFs in DCs (monocyte-derived DCs, conventional DCs, and activated conventional DCs); (2) extraction of promoter sequences from the eukaryotic promoter database and elimination of highly expressed non-DC specific TFs; (3) identification of common TFREs in promoter sequences, TFREs of TFs which are peculiar to APCs, and highly expressed DC-specific TFs using the target score specificity quotient (TSSQ) metric; (4) elimination of TFREs of non-DC specific TFs using the TSSQ metric; (5) selection of TFREs of high expressed DC-specific TFs, (6) elimination of TFREs of TF with low regulatory potential in DCs using TFdiff encode, Human Protein Atlas (HPA), and Ingenuity Pathway Analysis (IPA) as sources of information; (7) selection of TFREs of TFs with high regulatory potential in DCs.
